Text mining of the figure suggests these Homo sapiens genes: ADIPOR1, TLR4, REL, INSR, LEPR, STAT3, NLRP3

Caption: Lipid dysregulation and neuroinflammatory pathways in depression. This figure illustrates how lipid dysregulation drives neuroinflammation and depression via interconnected pathways. Peripheral inflammatory factors and lipid disturbances penetrate the CNS through BBB permeability, promoting neuroinflammation. Excess SFAs activate TLR4, triggering NF-κB signaling (via IκB phosphorylation and p65/c-Rel nuclear translocation) to induce IL-6 and TNF-α. Leptin resistance disrupts JAK2/STAT3 signaling, amplifying inflammation. Dysregulation of lipid metabolism leads to insulin resistance, while SFA-induced DAG and Cer accumulation, which act as signaling lipids disrupting insulin receptor signaling, impair the IRS/PI3K/AKT pathway and exacerbate metabolic dysfunction. Reduced adiponectin diminishes AMPK activation via AdipoR1, weakening anti-inflammatory regulation. Concurrently, lipid dysregulation induces ER stress and mitochondrial dysfunction, elevating ROS and Ca2+ imbalance, which activate the NLRP3 inflammasome to release IL-1β. Mitochondrial CL loss exacerbates inflammation. These mechanisms impair synaptic plasticity and hippocampal neurogenesis, driving depressive behaviors, while central neuroinflammation feedback aggravates peripheral lipid dysregulation, sustaining chronicity. CNS, central nervous system; BBB, blood-brain barrier; SFAs, saturated fatty acids; TLR4, toll-like receptor 4; NF-κB, nuclear factor kappa-light-chain-enhancer of activated B cells; IκB, inhibitor of kappa B; IL-6, interleukin-6; TNF-α, tumor necrosis factor alpha; JAK2, Janus kinase 2; STAT3, signal transducer and activator of transcription 3; DAG, diacylglycerol; Cer, ceramide; IRS, insulin receptor substrate; PI3K, phosphatidylinositol 3-kinase; AKT/PKB, protein kinase B; AMPK, AMP-activated protein kinase; AdipoR1, adiponectin receptor 1; ER stress, endoplasmic reticulum stress; ROS, reactive oxygen species; NLRP3, NOD-like receptor family pyrin domain containing 3; IL-1β, interleukin-1 beta; CL, cardiolipin
Paper: Lipid metabolic dysregulation-induced neuroinflammation in the pathophysiology of major depressive disorder. Ziyu Ge, et al. Front Immunol. 2025;16(NA). PMC12510854, F3
Pathway figure: Lipid dysregulation and neuroinflammatory pathways in depression
